# PLAGL2 (PLAG1 like zinc finger 2)

Organism: Homo sapiens
Source: PhosphoSitePlus regulatory sites

Modified sites with a known effect (6):
- K250 sumoylation: SQELLKIkTEPVDML | function: intracellular localization | process: cell growth, induced; transcription, inhibited | PMID 16207715
- K250 acetylation: SQELLKIkTEPVDML | function: sumoylation | process: transcription, induced | note: acetylation abolishes sumoylation on the same three residues, promoter-specific transcription | PMID 17551969
- K269 acetylation: CSSTVSVkEELSPVL | function: sumoylation | process: transcription, induced | note: acetylation abolishes sumoylation on the same three residues, promoter-specific transcription | PMID 17551969
- K269 sumoylation: CSSTVSVkEELSPVL | function: intracellular localization | process: cell growth, induced; transcription, inhibited | PMID 16207715
- K356 acetylation: YLPDKLPkVEVDSFL | function: sumoylation | process: transcription, induced | note: acetylation abolishes sumoylation on the same three residues, promoter-specific transcription | PMID 17551969
- K356 sumoylation: YLPDKLPkVEVDSFL | function: intracellular localization | process: cell growth, induced; transcription, inhibited | PMID 16207715

Protein type: C2H2-type zinc finger protein; DNA-binding
UniProt: Q9UPG8
